Pathway figure: Therapeutic potential of OMVs in periodontitis and OSCC
Paper: Outer Membrane Vesicles Derived from Oral Bacteria Act as a Dagger in Host Immunity: Insight Tips from Local Diseases to Systemic Effects. Xinyue Zhang, et al. Int J Biol Sci. 2025;21(14). PMC12594592, F6
Automatic matches of the figure's words to Homo sapiens gene names (unchecked): CDH1, CDH2, DSC2

Caption: Therapeutic potential of OMVs in periodontitis and OSCC. (A). Drugs can target OMVs for the treatment of periodontitis. HEF promotes the production of excess abnormal OMVs by P. gingivalis, which in turn downregulates the expression of the important OM transport proteins RagA and RagB in bacteria, decreases gingipain activity, and ultimately disrupts nutrient cycling. Curcumin can suppress the expression of the proinflammatory cytokines IL-6, IL-1β, and TNF-α in HGECs induced by P. gingivalis OMVs. QSIs can block QS, which may function partly through T. forsythia OMVs, to inhibit bacterial biofilm formation. It also blocks the MAPK and NF-κB signalling pathways to suppress the proinflammatory cytokine production induced by T. forsythia OMVs in monocytes. (B). P. gingivalis OMVs can be used as antigens in periodontitis vaccines. With immune adjuvants such as poly(I:C) and the more efficient A. actinomycetemcomitans OMVs, IgG in the serum and s-IgA in the mucosa can be induced via intranasal immunization. (C). E. coli OMVs can act as carriers for 5-FU and TiO2 in OSCC. The system E. coli OMV-MSN-5-FU effectively decreases the expression of the cancer progression biomarker Naa10 and inhibits the proliferation and metastasis of cancer cells. The system TiO2@E.coli OMV enhances the radiosensitization and immune activation of the tumour tissue. P. gingivalis OMVs can act as a target of sRNA23392 inhibitors to inhibit the P. gingivalis OMV-related metastasis
